Pathway figure: Multiomics approach reveals the ubiquitination-specific processes hijacked by SARS-CoV-2
Paper: Multiomics approach reveals the ubiquitination-specific processes hijacked by SARS-CoV-2. Gang Xu, et al. Signal Transduct Target Ther. 2022;7:312. PMC9449932, F2
Possible Homo sapiens genes, matched automatically to the figure's text: MAVS, IRF2, IRF7, JUN, TAB2, MYD88, TRAF6, TYK2, RNF2, IRF9, TH, MX1, MX2, OAS2, TJP1, TJP3, GJB1, OCLN, CDH3, ISG15

Caption: Ubiquitinomic profiling reveals the pathogenic signaling pathways activated by SARS-CoV-2. The Figures were generated from online tools BioRender. a Proteins with altered ubiquitination after SARS-CoV-2 infection were enriched in RIG-I-MAVS and JAK-STAT signaling pathway. Sites marked in red were reported, and the corresponding E3 ligases were also marked nearby. b The ubiquitination sites on the proteins in TLR and TNF signaling pathway were identified by MS during SARS-CoV-2 infection. The five sites on RIPK1 marked in red have also been identified by mass spectrometry in other study. c The diagram shows the ubiquitination sites on multiple ISGs during SARS-CoV-2 infection. d The ubiquitination sites on the proteins in tight junctions signaling pathway were identified by MS during SARS-CoV-2 infection
